Organism: Homo sapiens

Regulation collected from pathway and interaction resources:
- TCAP (Telethonin) activates [this gene product] [BioGRID, DIP, HINT, HPRD, IntAct, Lit-BM-17, SIGNOR, SPIKE; PMID 9804419, 9817758, 16407954, 19622741, 11846417, 12446666, 15582318, 15802564, 16713295, 16962094, 9645487, 23414517, 32937135, 16713569]
- PRKG1 (cGMP-dependent protein kinase 1) activates [this gene product] [Kinexus, PhosphoSite, Sparser, Wang, iPTMnet; PMID 17564427, 20149875, 23764881, 25637629, 29760016, 33055420]
- MAPK1 (Mitogen-activated protein kinase 1) activates [this gene product] [REACH, SIGNOR; PMID 26973524, 26682816]
- PRKCA (Protein kinase C alpha type) activates [this gene product] [PhosphoSite, REACH, SIGNOR, iPTMnet; PMID 19679839, 33295687]
- ATM (Serine-protein kinase ATM) acts on [this gene product] [SPIKE; PMID 17525332]
- CAMK2D (Calcium/calmodulin-dependent protein kinase type II subunit delta) acts on [this gene product] [PhosphoSite, iPTMnet; PMID 23220127]
- PRKACA (cAMP-dependent protein kinase catalytic subunit alpha) acts on [this gene product] [PhosphoSite, iPTMnet; PMID 19023132]
- Signalling regulators without a cited paper, each activates [this gene product]: AFM [Wang]
- AR (Androgen receptor) regulates transcription of [this gene product] [HTRIdb; PMID 20610535]
- FOXP3 (Forkhead box protein P3) regulates transcription of [this gene product] [HTRIdb; PMID 20554955]
- hsa-miR-144-3p targets the mRNA of [this gene product] [miRTarBase; PMID 24453045]
- Phosphorylation at Ser4010 by PRKACA [PhosphoSite]; PRKG1 [PhosphoSite]
- Phosphorylation at Ser4065 by PRKACA [PhosphoSite]
- Phosphorylation at Ser4092 by PRKG1 [PhosphoSite]
- Phosphorylation at Ser4099 by PRKG1 [PhosphoSite, Sparser; PMID 33055420]
- Phosphorylation at Ser4185 by PRKACA [PhosphoSite]; PRKG1 [PhosphoSite]
- Phosphorylation at Ser4372 by PRKG1 [KEA; PMID 17564427]
- Phosphorylation at Ser4502 by PRKACA [PhosphoSite]; PRKG1 [PhosphoSite]
- Phosphorylation at Ser11878 by PRKCA [PhosphoSite, REACH; PMID 33295687]; CAMK2D [PhosphoSite]; PRKG1 [PhosphoSite]
- Phosphorylation at Thr11922 by CAMK2D [PhosphoSite]
- Phosphorylation at Thr11932 by CAMK2D [PhosphoSite]
- Phosphorylation at Thr11969 by CAMK2D [PhosphoSite]
- Phosphorylation at Ser12022 by PRKCA [PhosphoSite, REACH; PMID 33295687]; CAMK2D [PhosphoSite]
- Phosphorylation at Ser13519 by PRKCA [PhosphoSite]
- Phosphorylation at Ser13663 by PRKCA [PhosphoSite]
- Binding partners, no direction known: FHL1 [HINT, Lit-BM-17; PMID 22778266, 23414517]; FLNA [HPRD, SPIKE; PMID 16902413]; OBSL1 [DIP, HINT, IntAct, Lit-BM-17; PMID 20133654, 20489725]; [this gene product] [DIP, HINT, IntAct, Lit-BM-17; PMID 16407954, 16962974, 15802564, 16713295, 17215480, 17574571, 19282960, 20133654, 24850911, 25490259, 27683155, 30866118, 31484291, 31856237, 33836065, 34402565, 37258982, 37549721, 37914935, 38052212, 9804419, 23414517]

Intercellular roles and location: ecm, extracellular, intracellular, receptor

Target: TTN
Identifier: Q8WZ42
Protein name: Titin